MNXR196860: reaction in the MetaNetX namespace

Reaction: malonyl-CoA (MNXM1106093) + arabidopsis anthocyanin A3 (MNXM1368808) = arabidopsis anthocyanin A5 (MNXM1368902) + CoA (MNXM727276)
Mass and charge balanced.
Compounds:
- malonyl-CoA (MNXM1106093; chebi:57384), C24H33N7O19P3S, charge -5, SMILES CC(C)(COP(=O)([O-])OP(=O)([O-])OC[C@H]1O[C@@H](N2C=NC3=C2N=CN=C3N)[C@H](O)[C@@H]1OP(=O)([O-])[O-])[C@@H](O)C(=O)NCCC(=O)NCCSC(=O)CC(=O)[O-]
- arabidopsis anthocyanin A3 (MNXM1368808; seedM:cpd35541), C41H44O22, charge 0, SMILES O=C1C=C2OC(C3=CC=C(O)C(O)=C3)=C(O[C@@H]3O[C@H](COC(=O)/C=C/C4=CC=C(O)C=C4)[C@@H](O)[C@H](O)[C@H]3O[C@@H]3OC[C@@H](O)[C@H](O)[C@H]3O)C=C2C(O[C@@H]2O[C@H](CO)[C@@H](O)[C@H](O)[C@H]2O)=C1
- arabidopsis anthocyanin A5 (MNXM1368902; seedM:cpd33515), C44H45O25, charge -1, SMILES O=C1C=C2OC(C3=CC=C(O)C(O)=C3)=C(O[C@@H]3O[C@H](COC(=O)/C=C/C4=CC=C(O)C=C4)[C@@H](O)[C@H](O)[C@H]3O[C@@H]3OC[C@@H](O)[C@H](O)[C@H]3O)C=C2C(O[C@@H]2O[C@H](COC(=O)CC(=O)[O-])[C@@H](O)[C@H](O)[C@H]2O)=C1
- CoA (MNXM727276; chebi:57287), C21H32N7O16P3S, charge -4, SMILES CC(C)(COP(=O)([O-])OP(=O)([O-])OC[C@H]1O[C@@H](N2C=NC3=C2N=CN=C3N)[C@H](O)[C@@H]1OP(=O)([O-])[O-])[C@@H](O)C(=O)NCCC(=O)NCCS

The same reaction in each source database:
- ModelSEED rxn42456: Malonyl-CoA + arabidopsis anthocyanin A3 = CoA + arabidopsis anthocyanin A5
